Organism: Streptomyces griseus

Member: Inosamine-phosphate amidinotransferase 1, gene strB1, UniProt P08078, EC 2.1.4.2
  1-amino-1-deoxy-scyllo-inositol 4-phosphate + L-arginine = 1-guanidino-1-deoxy-scyllo-inositol 4-phosphate + L-ornithine [RHEA:13265]
  Function: Catalyzes two non-consecutive transamidination reactions. It converts scyllo-inosamine 4-phosphate into N-amidino-scyllo-inosamine 4-phosphate and N1-amidinostreptamine 6-phosphate into streptidine 6-phosphate.
Member: Putative inosamine-phosphate amidinotransferase 2, gene strB2, UniProt P29780, EC 2.1.4.2
  1-amino-1-deoxy-scyllo-inositol 4-phosphate + L-arginine = 1-guanidino-1-deoxy-scyllo-inositol 4-phosphate + L-ornithine [RHEA:13265]
  Function: It is not obvious if strB2 participates in streptomycin biosynthesis as an inosamine-phosphate amidinotransferase. Attempt to measure its activity have failed and the nucleophilic cysteine which is the key residue for amidine transfer is not conserved but replaced by a glycine residue.
Member: Glucose-1-phosphate thymidylyltransferase, gene strD, UniProt P08075, EC 2.7.7.24
  dTTP + alpha-D-glucose 1-phosphate + H(+) = dTDP-alpha-D-glucose + diphosphate [RHEA:15225]
  Cofactors: Mg(2+)
  Evidence for the pathway: curator inference (PMID:3118332)
Member: dTDP-glucose 4,6-dehydratase, gene strE, UniProt P29782, EC 4.2.1.46
  dTDP-alpha-D-glucose = dTDP-4-dehydro-6-deoxy-alpha-D-glucose + H2O [RHEA:17221]
  Cofactors: NAD(+)
  Evidence for the pathway: curator inference (PMID:1661369)
Member: Streptomycin biosynthesis protein StrF, gene strF, UniProt P09397
  Function: May be involved in the formation of N-methyl-L-glucosamine.
Member: Streptomycin biosynthesis protein StrG, gene strG, UniProt P09398
  Function: May be involved in the formation of N-methyl-L-glucosamine.
Member: dTDP-dihydrostreptose--streptidine-6-phosphate dihydrostreptosyltransferase, gene strH, UniProt P09399, EC 2.4.2.27
  dTDP-L-dihydrostreptose + streptidine 6-phosphate = O-(1->4)-alpha-L-dihydrostreptosyl-streptidine 6-phosphate + dTDP + H(+) [RHEA:24392]
  Function: Is probably a dihydrostreptosyl glycosyltransferase, involved in the first glycosylation step condensing streptidine-6-phosphate and dihydrostreptose.
Member: Streptomycin biosynthesis protein StrI, gene strI, UniProt P09400, EC 1.-.-.-
Member: Streptomycin-6-phosphate phosphatase, gene strK, UniProt P09401, EC 3.1.3.39
  streptomycin 6-phosphate + H2O = streptomycin + phosphate [RHEA:10688]
  Cofactors: Mg(2+), Zn(2+)
  Location: Secreted
  Function: Specifically cleaves both streptomycin-6-phosphate and, more slowly, streptomycin-3''-phosphate during the biosynthesis of streptomycin.
Member: dTDP-4-dehydrorhamnose reductase, gene strL, UniProt P29781, EC 1.1.1.133
  dTDP-beta-L-rhamnose + NADP(+) = dTDP-4-dehydro-beta-L-rhamnose + NADPH + H(+) [RHEA:21796]
  Cofactors: Mg(2+)
  Evidence for the pathway: curator inference (PMID:1661369)
Member: dTDP-4-dehydrorhamnose 3,5-epimerase, gene strM, UniProt P29783, EC 5.1.3.13
  dTDP-4-dehydro-6-deoxy-alpha-D-glucose = dTDP-4-dehydro-beta-L-rhamnose [RHEA:16969]
  Function: Involved in the biosynthesis of the dihydrostreptose moiety of streptomycin (PubMed:1661369). Catalyzes the epimerization of the C3' and C5'positions of dTDP-6-deoxy-D-xylo-4-hexulose, forming dTDP-6-deoxy-L-lyxo-4-hexulose (By similarity).
  Evidence for the pathway: curator inference (PMID:1661369)
Member: Protein StrN, gene strN, UniProt P29784
Member: Glucose-1-phosphate thymidylyltransferase, gene strO, UniProt P29785, EC 2.7.7.24
  dTTP + alpha-D-glucose 1-phosphate + H(+) = dTDP-alpha-D-glucose + diphosphate [RHEA:15225]
Member: L-glutamine:scyllo-inosose aminotransferase, gene stsC, UniProt P77952, EC 2.6.1.50
  scyllo-inosose + L-glutamine = 1-amino-1-deoxy-scyllo-inositol + 2-oxoglutaramate [RHEA:22920]
  Cofactors: pyridoxal 5'-phosphate

Pathway: streptomycin biosynthesis (antibiotic biosynthesis) in Streptomyces griseus.
